MetaCyc pathway class: Bergamotene Biosynthesis

ModelSEED biochemistry holds 4 reactions in this class.

Broader classes: Sesquiterpenoid Biosynthesis; Terpenoid Biosynthesis; Secondary Metabolite Biosynthesis

Pathways whose reactions all fall in this class (2):
- bergamotene biosynthesis I (1 reactions)
- bergamotene biosynthesis II (3 reactions)